A scenario is the conversion of a defined substrate into a defined product. Each reaction list is pooled over the scenarios named above it and their alternative paths, so a single conversion may use only some of its reactions.

Scenarios: Chitobiose to N acetylglucosamine6P; N acetylglucosamine6P to Fructose6P
  H2O + Chitobiose => 2 N-Acetyl-D-glucosamine (EC 3.2.1.52)
  NAD + D-Mannitol <=> NADH + H+ + D-Fructose (EC 1.1.1.11, 1.1.1.124, 1.1.1.138)
  H2O + N-Acetyl-D-glucosamine 6-phosphate <=> Acetate + D-Glucosamine phosphate (EC 3.5.1.25)
  H2O + D-Glucosamine phosphate <=> NH3 + D-fructose-6-phosphate (EC 3.5.99.6)

Name of this SEED subsystem: Chitin and N-acetylglucosamine utilization